lithol rubine BCA
Mus musculus, Comparative Toxicogenomics Database, MeSH C542566

Interactions in context:
- lithol rubine BCA analog promotes the reaction [calcipotriene results in increased expression of CRLF2 mRNA] (PMID 29462589)
- lithol rubine BCA analog promotes the reaction [Tetradecanoylphorbol Acetate results in increased expression of CRLF2 mRNA] (PMID 29462589)
- lithol rubine BCA promotes the reaction [calcipotriene results in increased expression of CRLF2 mRNA] (PMID 29462589)
- lithol rubine BCA promotes the reaction [Tetradecanoylphorbol Acetate results in increased expression of CRLF2 mRNA] (PMID 29462589)
- [lithol rubine BCA analog results in increased susceptibility to calcipotriene] which results in increased expression of IL13 mRNA (PMID 29462589)
- [lithol rubine BCA results in increased susceptibility to calcipotriene] which results in increased expression of IL13 mRNA (PMID 29462589)
- [lithol rubine BCA analog results in increased susceptibility to calcipotriene] which results in increased expression of IL4 mRNA (PMID 29462589)
- [lithol rubine BCA results in increased susceptibility to calcipotriene] which results in increased expression of IL4 mRNA (PMID 29462589)
- [lithol rubine BCA analog results in increased susceptibility to calcipotriene] which results in increased expression of IL5 mRNA (PMID 29462589)
- [lithol rubine BCA results in increased susceptibility to calcipotriene] which results in increased expression of IL5 mRNA (PMID 29462589)
- lithol rubine BCA analog promotes the reaction [Tetradecanoylphorbol Acetate results in increased degradation of and results in increased phosphorylation of NFKBIA protein] (PMID 29462589)
- lithol rubine BCA promotes the reaction [Tetradecanoylphorbol Acetate results in increased degradation of and results in increased phosphorylation of NFKBIA protein] (PMID 29462589)
- [lithol rubine BCA analog results in increased susceptibility to calcipotriene] which results in increased expression of TNFSF4 mRNA (PMID 29462589)
- [lithol rubine BCA results in increased susceptibility to calcipotriene] which results in increased expression of TNFSF4 mRNA (PMID 29462589)
- lithol rubine BCA analog promotes the reaction [calcipotriene results in increased expression of TSLP mRNA] (PMID 29462589)
- lithol rubine BCA analog promotes the reaction [calcipotriene results in increased secretion of TSLP protein] (PMID 29462589)
- lithol rubine BCA analog promotes the reaction [Tetradecanoylphorbol Acetate results in increased expression of TSLP mRNA] (PMID 29462589)
- lithol rubine BCA analog promotes the reaction [Tetradecanoylphorbol Acetate results in increased secretion of TSLP protein] (PMID 29462589)
- lithol rubine BCA promotes the reaction [calcipotriene results in increased expression of TSLP mRNA] (PMID 29462589)
- lithol rubine BCA promotes the reaction [calcipotriene results in increased secretion of TSLP protein] (PMID 29462589)
- lithol rubine BCA promotes the reaction [Tetradecanoylphorbol Acetate results in increased expression of TSLP mRNA] (PMID 29462589)
- lithol rubine BCA promotes the reaction [Tetradecanoylphorbol Acetate results in increased secretion of TSLP protein] (PMID 29462589)

Effects on cell and tissue processes:
- [lithol rubine BCA analog results in increased susceptibility to calcipotriene] which results in increased inflammatory response, in Ear (PMID 29462589)
- [lithol rubine BCA results in increased susceptibility to calcipotriene] which results in increased inflammatory response, in Ear (PMID 29462589)
